MNXR114713: S-adenosyl-L-methionine:3-hydroxy-5-iodo-2-methoxyorsellinate-[acp] O-methyltransferase

Reaction: S-adenosyl-L-homocysteine (MNXM1102167) + 5-Iodo-2,3-dimethoxyorsellinate-[acp] (MNXM164342) = S-adenosyl-L-methionine (MNXM1363767) + 3-Hydroxy-5-iodo-2-methoxyorsellinate-[acp] (MNXM164232)
Not balanced or not checked.
EC numbers: 2.1.1.-

The same reaction in each source database:
- KEGG R11416 (S-adenosyl-L-methionine:3-hydroxy-5-iodo-2-methoxyorsellinate-[acp] O-methyltransferase): S-Adenosyl-L-methionine + 3-Hydroxy-5-iodo-2-methoxyorsellinate-[acp] <=> S-Adenosyl-L-homocysteine + 5-Iodo-2,3-dimethoxyorsellinate-[acp]
